AFAP1L2 (actin filament associated protein 1-like 2)
Signalling relations curated in SPIKE. Organism: Homo sapiens.

Upstream: CREB1 activates (+) AFAP1L2 by transcription regulation [Sherman 2010, PMID 20864035]